Pathway: glycolysis
Organism: Bacillus cereus (strain G9842)

Class: Carbohydrate degradation

Sub-pathway: D-glyceraldehyde 3-phosphate and glycerone phosphate from D-glucose
Step 2 of 4: Glucose-6-phosphate isomerase, gene pgi (BCG9842_B0204), UniProt B7IMR7, EC 5.3.1.9
  alpha-D-glucose 6-phosphate = beta-D-fructose 6-phosphate [RHEA:11816]
  Location: Cytoplasm
  Evidence for the pathway: by sequence model
Step 3 of 4: ATP-dependent 6-phosphofructokinase, gene pfkA (BCG9842_B0528), UniProt B7IJZ8, EC 2.7.1.11
  beta-D-fructose 6-phosphate + ATP = beta-D-fructose 1,6-bisphosphate + ADP + H(+) [RHEA:16109]
  Cofactors: Mg(2+)
  Regulation: Allosterically activated by ADP and other diphosphonucleosides, and allosterically inhibited by phosphoenolpyruvate.
  Location: Cytoplasm
  Function: Catalyzes the phosphorylation of D-fructose 6-phosphate to fructose 1,6-bisphosphate by ATP, the first committing step of glycolysis.
  Evidence for the pathway: by sequence model

Sub-pathway: D-glyceraldehyde 3-phosphate from glycerone phosphate
Step 1 of 1: Triosephosphate isomerase, gene tpiA (BCG9842_B5701), UniProt B7IP22, EC 5.3.1.1
  D-glyceraldehyde 3-phosphate = dihydroxyacetone phosphate [RHEA:18585]
  Location: Cytoplasm
  Function: Involved in the gluconeogenesis. Catalyzes stereospecifically the conversion of dihydroxyacetone phosphate (DHAP) to D-glyceraldehyde-3-phosphate (G3P).
  Evidence for the pathway: by sequence model

Sub-pathway: pyruvate from D-glyceraldehyde 3-phosphate
Step 2 of 5: Phosphoglycerate kinase, gene pgk (BCG9842_B5700), UniProt B7IP23, EC 2.7.2.3
  (2R)-3-phosphoglycerate + ATP = (2R)-3-phospho-glyceroyl phosphate + ADP [RHEA:14801]
  Location: Cytoplasm
  Evidence for the pathway: by sequence model
Step 3 of 5: 2,3-bisphosphoglycerate-dependent phosphoglycerate mutase, gene gpmA (BCG9842_B2893), UniProt B7IX37, EC 5.4.2.11
  (2R)-2-phosphoglycerate = (2R)-3-phosphoglycerate [RHEA:15901]
  Function: Catalyzes the interconversion of 2-phosphoglycerate and 3-phosphoglycerate.
  Evidence for the pathway: by sequence model
Step 4 of 5: Enolase, gene eno (BCG9842_B5703), UniProt B7IP20, EC 4.2.1.11
  (2R)-2-phosphoglycerate = phosphoenolpyruvate + H2O [RHEA:10164]
  Cofactors: Mg(2+)
  Location: Cytoplasm. Secreted. Cell surface
  Function: Catalyzes the reversible conversion of 2-phosphoglycerate (2-PG) into phosphoenolpyruvate (PEP). It is essential for the degradation of carbohydrates via glycolysis.
  Evidence for the pathway: by sequence model
